# Neoplasms, Experimental
Organism: Homo sapiens
Source: DisGeNet, disease

Members (40):
- ABL1, AHR, ARNT, AXL, BCR, BRAF, BSG, CCND1, CDH1, CDK4, ENO2, ERBB2, ERGIC3, F2R, HGF, HRAS, HRH2, IFNB1, IFNG, IL12A, IL12B, IL2, KIF11, KRAS, NQO1, NRAS, PCNA, POLR1H, PRNP, PUF60, RB1, RELA, SPARC, SPP1, STIM1, TNF, TNFSF10, TOB1, URI1, VEGFA